An enzyme class
Reactions measured:
- ATP + H2O <-> ADP + Phosphate

EC 3.6, Acting on acid anhydrides (SABIO-RK enzyme)
Class: Hydrolases > Acting on acid anhydrides